Equation: N-terminal L-methionyl-L-tryptophyl-[protein] + acetyl-CoA = N-terminal N(alpha)-acetyl-L-methionyl-L-tryptophyl-[protein] + CoA + H(+)
Left side:
- N-terminal L-methionyl-L-tryptophyl-[protein]: GENERIC:12724; reactive part N-terminal L-methionyl-L-tryptophan residue (CHEBI:133387)
- acetyl-CoA [acetyl-CoA(4−)]: CHEBI:57288; formula C23H34N7O17P3S, charge -4; SMILES CC(=O)SCCNC(=O)CCNC(=O)[C@H](O)C(C)(C)COP(=O)([O-])OP(=O)([O-])OC[C@H]1O[C@@H](n2cnc3c(N)ncnc32)[C@H](O)[C@@H]1OP(=O)([O-])[O-]
Right side:
- N-terminal N(alpha)-acetyl-L-methionyl-L-tryptophyl-[protein]: GENERIC:12725; reactive part N-terminal N(alpha)-acetyl-L-methionyl-L-tryptophan residue (CHEBI:133386)
- CoA [coenzyme A(4−)]: CHEBI:57287; formula C21H32N7O16P3S, charge -4; SMILES CC(C)(COP(=O)([O-])OP(=O)([O-])OC[C@H]1O[C@@H](n2cnc3c(N)ncnc32)[C@H](O)[C@@H]1OP(=O)([O-])[O-])[C@@H](O)C(=O)NCCC(=O)NCCS
- H(+) [hydron]: CHEBI:15378; formula H, charge 1; SMILES [H+]
Reaction SMILES (left to right): *C(=O)[C@H](CC1=CNC2=CC=CC=C12)NC(=O)[C@@H]([NH3+])CCSC.CC(=O)SCCNC(=O)CCNC(=O)[C@H](O)C(C)(C)COP(=O)([O-])OP(=O)([O-])OC[C@H]1O[C@@H](N2C=NC3=C2N=CN=C3N)[C@H](O)[C@@H]1OP(=O)([O-])[O-]>>*C(=O)[C@H](CC1=CNC2=CC=CC=C12)NC(=O)[C@H](CCSC)NC(C)=O.CC(C)(COP(=O)([O-])OP(=O)([O-])OC[C@H]1O[C@@H](N2C=NC3=C2N=CN=C3N)[C@H](O)[C@@H]1OP(=O)([O-])[O-])[C@@H](O)C(=O)NCCC(=O)NCCS.[H+]
Status: approved, chemically balanced.
Specific form of: N-terminal L-methionyl-[protein] + acetyl-CoA = N-terminal N(alpha)-acetyl-L-methionyl-[protein] + CoA + H(+) (RHEA:75239)

Enzymes curated in Swiss-Prot (7 proteins, 7 organisms):
- Homo sapiens (Human): NAA30 (Q147X3; experimental; PMID:19398576)
- Arabidopsis thaliana (Mouse-ear cress): MAK3 (O80438; curator inference; PMID:12897255)
- Drosophila melanogaster (Fruit fly): Naa30A (Q95RC0; by similarity)
- Mus musculus (Mouse): Naa30 (Q8CES0; by similarity)
- Saccharomyces cerevisiae (strain ATCC 204508 / S288c) (Baker's yeast): MAK3 (Q03503; by similarity)
- Schizosaccharomyces pombe (strain 972 / ATCC 24843) (Fission yeast): naa30 (O74311; by similarity)
- Xenopus laevis (African clawed frog): naa30 (Q0IHH1; by similarity)

Literature: PMID:12897255, PMID:11274203, PMID:12890471, PMID:19398576, PMID:16484612

Enzyme classification: EC 2.3.1.256, N-terminal methionine N(alpha)-acetyltransferase NatC
Gene Ontology function: GO:0120518 protein N-terminal-methionine acetyltransferase activity
Cross-references: MetaCyc RXN-17857
Rhea entry RHEA:50560.
